Curated chemical-gene interactions, Comparative Toxicogenomics Database
Organism: Rattus norvegicus

Interactions in context:
- the compound analog binds to and results in increased activity of ADORA1 protein (PMID 10649980)

Compound: 1-deazaadenosine (MeSH C048086)
